MNXR201162: reaction in the MetaNetX namespace

Reaction: diphosphate + (S)-beta-bisabolene = (2Z,6E)-farnesyl diphosphate
Mass and charge balanced.
Compounds:
- diphosphate (MNXM11; chebi:33019), HO7P2, charge -3, SMILES [H]OP(=O)([O-])OP(=O)([O-])[O-]
- (S)-beta-bisabolene (MNXM1371458; chebi:49263), C15H24, charge 0, SMILES C=C(CCC=C(C)C)[C@@H]1CC=C(C)CC1
- (2Z,6E)-farnesyl diphosphate (MNXM868; chebi:162247), C15H25O7P2, charge -3, SMILES CC(C)=CCC/C(C)=C/CC/C(C)=C\COP(=O)([O-])OP(=O)([O-])[O-]

The same reaction in each source database:
- Rhea 68812: (2Z,6E)-farnesyl diphosphate = beta-bisabolene + diphosphate
